FAF1: pathway-derived functional interactions
Reactome functional interaction network. Organism: Homo sapiens.

FAF1 acts on [activation] CASP7, MAP2K4.
FAF1 acts on [catalysis, same complex, shared input] CASP10.
FAF1 is acted on by [activation] CDK4.
FAF1 is acted on by [expression control] E2F1.
FAF1 is functionally linked, without direction, to [same complex, shared input] CD95, DAXX, FADD, FAS, FASLG.
FAF1 is functionally linked, without direction, to [same reaction] CFLAR.
FAF1 is inhibited by (-) [inhibition] PTPN11.